Pyridoxal 5'-phosphate biosynthesis in Streptococcus pneumoniae (strain 70585)

Class: Cofactor biosynthesis

Member: Pyridoxal 5'-phosphate synthase subunit PdxS, gene pdxS (SP70585_1509), UniProt C1C863, EC 4.3.3.6
  aldehydo-D-ribose 5-phosphate + D-glyceraldehyde 3-phosphate + L-glutamine = pyridoxal 5'-phosphate + L-glutamate + phosphate + 3 H2O + H(+) [RHEA:31507]
  Evidence for the pathway: by sequence model
Member: Pyridoxal 5'-phosphate synthase subunit PdxT, gene pdxT (SP70585_1508), UniProt C1C862, EC 4.3.3.6, 3.5.1.2
  aldehydo-D-ribose 5-phosphate + D-glyceraldehyde 3-phosphate + L-glutamine = pyridoxal 5'-phosphate + L-glutamate + phosphate + 3 H2O + H(+) [RHEA:31507]
  L-glutamine + H2O = L-glutamate + NH4(+) [RHEA:15889]
  Function: Catalyzes the hydrolysis of glutamine to glutamate and ammonia as part of the biosynthesis of pyridoxal 5'-phosphate. The resulting ammonia molecule is channeled to the active site of PdxS.
  Evidence for the pathway: by sequence model
